pentose phosphate pathway (non-oxidative branch)
Organism: Saccharomyces cerevisiae S288C
Type: Gene Ontology causal activity model
Gene products: RKI1, RPE1, TAL1, TKL1, TKL2

Activities:
1. ribose-5-phosphate isomerase activity, enabled by RKI1 [GO_REF:0000123]
   D-ribulose 5-phosphate(2-) => D-ribofuranose 5-phosphate(2-) [GO_REF:0000123]
   occurs in: cytosol [GO_REF:0000123]
   part of: pentose-phosphate shunt, non-oxidative branch [GO_REF:0000123]
2. D-ribulose-phosphate 3-epimerase activity, enabled by RPE1 [GO_REF:0000123]
   D-ribulose 5-phosphate(2-) => D-xylulose 5-phosphate(2-) [GO_REF:0000123]
   occurs in: cytosol [GO_REF:0000123]
   part of: pentose-phosphate shunt, non-oxidative branch [GO_REF:0000123]
3. transketolase activity, enabled by TKL2 [GO_REF:0000123]
   D-xylulose 5-phosphate(2-) + D-ribofuranose 5-phosphate(2-) => sedoheptulose 7-phosphate(2-) + D-glyceraldehyde 3-phosphate(2-) [GO_REF:0000123]
   occurs in: cytosol [GO_REF:0000123]
   part of: pentose-phosphate shunt, non-oxidative branch [GO_REF:0000123]
4. transketolase activity, enabled by TKL1 [GO_REF:0000123]
   D-xylulose 5-phosphate(2-) + D-ribofuranose 5-phosphate(2-) => sedoheptulose 7-phosphate(2-) + D-glyceraldehyde 3-phosphate(2-) [GO_REF:0000123]
   occurs in: cytosol [GO_REF:0000123]
   part of: pentose-phosphate shunt, non-oxidative branch [GO_REF:0000123]
5. transaldolase activity, enabled by TAL1 [GO_REF:0000123]
   sedoheptulose 7-phosphate(2-) + D-glyceraldehyde 3-phosphate(2-) => D-erythrose 4-phosphate(2-) + beta-D-fructofuranose 6-phosphate(2-) [GO_REF:0000123]
   occurs in: cytosol [GO_REF:0000123]
   part of: pentose-phosphate shunt, non-oxidative branch [GO_REF:0000123]
6. transketolase activity, enabled by TKL1 [GO_REF:0000123]
   D-erythrose 4-phosphate(2-) + D-xylulose 5-phosphate(2-) => beta-D-fructofuranose 6-phosphate(2-) + D-glyceraldehyde 3-phosphate(2-) [GO_REF:0000123]
   occurs in: cytosol [GO_REF:0000123]
   part of: pentose-phosphate shunt, non-oxidative branch [GO_REF:0000123]